Pathway figure: Schematic representation of programmed mechanisms in offspring's adipose tissue of malnourished dams
Paper: Maternal nutritional manipulations program adipose tissue dysfunction in offspring. Simon Lecoutre, et al. Front Physiol. 2015;6:158. PMC4429565, Figure 1
Possible Homo sapiens genes, matched automatically to the figure's text: LPL

Caption: Schematic representation of programmed mechanisms in offspring's adipose tissue of malnourished dams. Overall, offspring from malnourished dams display increased adipogenesis/lipogenesis and inflammation as well as decreased lipolysis within adipose tissue. Red arrows indicate programmed activation (+) or inhibition (−) of major processes controlled by hormones that may predispose offspring to fat accumulation. The accumulation of triglycerides (TG) may be due to increased esterification of either free fatty acids released from lipoproteins, catalyzed by lipoprotein lipase (LPL) (dashed arrow), or free fatty acids synthesized from glucose metabolism mainly driven by lipogenic enzymes. Leptin acting via its receptor (JAK2/STAT3 signaling pathway) may activate preadipocyte proliferation and/or inhibit lipolysis. Insulin after binding to its receptor (IRS/PI3K/Akt signaling pathway) may promote the TG formation via activation of glucose entry (i.e., increased GLUT4 translocation) (dashed arrow) and lipogenic enzymes. Insulin also shows anti-lipolytic effects and may activate adipogenesis. Increased adipogenesis and decreased lipolysis may be due to impaired activity of the sympathetic system (via noradrenaline). Glucocorticoids (GC) that bind intracellular receptor may activate adipogenesis and lipogenesis whereas they inhibit lipolysis. Thus, both increased circulating GC levels and intracellular GC sensivity (i.e., modified GR, MR, 11 β-HSD1, 11 β-HSD2 relative abundance and activities) can directly impact on adipose tissue function. The pro-inflammatory state might be due to either immune cell infiltration (dashed arrow) and/or local expression of pro-inflammatory mediators. The pro-inflammatory state may also originate, at least in part, from increased GC sensitivity within WAT.
